Automatic matches of the figure's words to Homo sapiens gene names (unchecked): PEMT, CD3E, CD3D, CD3G, CD247

Caption: Metabolic pathway of intravenously administered choline and its methyl groups using deuterium-labeled methyl-D9-choline. Methyl groups labeled with deuterium are represented by the black dots; the unlabeled methyl groups are represented by the white dots. The methyl-D9-choline can enter the CDP-choline pathway (*) to produce D9-PC. Alternatively, it can be oxidized to D9-betaine, which then donates a single methyl group to homocysteine, producing D6-DMG and D3-methionine. D3-methionine serves as a precursor for D3-SAMe, which can be used by PEMT (‡) to sequentially methylate PE, forming D3-PC as well as smaller amounts of D6-PC. A fraction of D3-choline or D6-choline is released by hydrolysis of PEMT-derived D3-PC or D6-PC in the liver and recycled back to D3-PC or D6-PC by the CDP-choline pathway. CDP-choline, cytidine diphosphocholine; DMG, dimethylglycine; PC, phosphatidylcholine; PE, phosphatidylethanolamine; PEMT, phosphatidylethanolamine N-methyltransferase; S-AdHo, S-adenosylhomocysteine; SAMe, S-adenosylmethionine.
Paper: Postnatal adaptations of phosphatidylcholine metabolism in extremely preterm infants: implications for choline and PUFA metabolism. Kevin C W Goss, et al. Am J Clin Nutr. 2020 Dec;112(6):1438-1447. PMC7727469, FIGURE 1
Pathway figure: Metabolic pathway of intravenously administered choline and its methyl groups using deuterium-labeled methyl-D9-choline
